MIR146B: innate immunity interactions
Curated in InnateDB. Organism: Homo sapiens.

- EGR1 interacts with MIR146B (physical association; MIR146B dna). chromatin immunoprecipitation assay, lymphocyte, chronic myeloid leukemia cell line, PMID 20811575
- IRAK1 interacts with MIR146B (transcriptional regulation; MIR146B rna, IRAK1 rna). enzymatic study, embryonic kidney cell line, PMID 16885212
- TRAF6 interacts with MIR146B (transcriptional regulation; MIR146B rna). enzymatic study, embryonic kidney cell line, PMID 16885212